Organisms with evidence: Escherichia coli str. K-12 substr. MG1655
Source: MetaCyc

Reactions in order:
1. H+ + a menaquinone + H2 [out] <=> H+ [out] + a menaquinol (EC 1.12.5.1)
   enzyme: hydrogen:menaquinone oxidoreductase, gene not recorded
2. trimethylamine N-oxide [out] + H+ [out] + a menaquinol => H2O [out] + trimethylamine [out] + a menaquinone (EC 1.7.2.3)
   enzyme: menaquinol:trimethylamine N-oxide oxidoreductase [Escherichia coli], encoded by torC (b0996) + torA (b0997); cofactors: bis(guanylyl molybdopterin) cofactor, heme c; located in cell wall (sensu Gram-negative Bacteria), periplasm (sensu Gram-negative Bacteria), inner membrane (sensu Gram-negative Bacteria)

Genes (2): torC, torA

Pathway name: hydrogen to trimethylamine N-oxide electron transfer

Identifier: PWY0-1578
Pathway class: Anaerobic Respiration; Electron Transfer Chains
Expected taxonomic range: Bacteria; Archaea
